Relations of Homo sapiens 5-hydroxy-L-tryptophan in Recon X, through Pathway Commons
The pairs below are inferred automatically from reactions and complexes. Any citations are for those, not for the pair itself.

5-hydroxy-L-tryptophan is produced from 5,6,7,8-tetrahydrobiopterin [PMID 10727395, 12379098]; L-tryptophan [PMID 10727395, 12379098].
5-hydroxy-L-tryptophan is used to produce 5,6,7,8-tetrahydrobiopterin; 5-hydroxy-N-formylkynurenine [PMID 10564724]; L-tryptophan; serotonin(1+) [PMID 1540578].
5-hydroxy-L-tryptophan reacts with 6,7-dihydrobiopterin.